Interaction between stress, the autonomic nervous system, the immune system and the kynurenine pathway in the etiology of depression
Stress, the Autonomic Nervous System, and the Immune-kynurenine Pathway in the Etiology of Depression. Eunsoo Won, et al. Curr Neuropharmacol. 2016 Oct;14(7):665-673. PMC5050399, Fig. (1)

The interaction between stress, the autonomic nervous system, the immune system and the kynurenine pathway in the etiology of depression. The hypothalamus secretes CRH in response to stress, and from the paraventricular nucleus of the hypothalamus, CRH-containing neurons have projections to the locus coeruleus. The locus coeruleus sends direct projections to the sympathetic and parasympathetic preganglionic neurons, increasing sympathetic activity and decreasing parasympathetic activity through the activation of adrenoceptors. In turn, the activation of the sympathetic nervous system stimulates the release of CRH. When stress is prolonged, as in major depressive disorder, the sympathetic nervous system continues to be activated, with a lack of parasympathetic counter activity. As a result, NE and E levels are increased and ACh levels are decreased, which lead to an increased release of pro-inflammatory cytokines from immune cells. Pro-inflammatory cytokines, such as TNF, IL-1, IL-6 and interferons can induce IDO activity, which increases the KYN/tryptophan ratio. As a result, downstream metabolites, such as 3-hydroxykynurenine, 3-hydroxyanthranilic acid and quinolinic acid are increased, which all have neurotoxic effects on the brain. 3-hydroxykynurenine generates free-radicals and causes neuronal apoptosis. 3-hydroxyanthranilic acid generates highly reactive hydrogen peroxide and hydroxyl radicals. Quinolinic acid selectively activates N-methyl-d-aspartate (NMDA) receptors, and high concentrations of extracellular glutamate and persistent activation of excitatory neurons cause excitotoxicity. Therefore, the accumulation of quinolinic acid can result in neuronal excitotoxicity and the selective apoptosis of astrocytes. This can ultimately lead to neurodegenerative changes, which may render the brain susceptible to depression.

Candidate Homo sapiens genes, from OCR of the figure and alias matching: IL1B, IFNA2, IFNA7, IL1A, IFNA5, IFNA6, IL6, IFNA4, IFNA14, IFNA16, IFNK, IFNB1, IFNA1, IFNW1, IFNA10, TDO2, IDO1, CRH, IFNA8, IFNA17, IFNA21, IFNA13, FGFR3
